GALNT9: pathway-derived functional interactions
Reactome functional interaction network. Organism: Homo sapiens.

- GALNT9 acts on [catalysis] MUC1, MUC12, MUC13, MUC15, MUC16, MUC17, MUC19, MUC2, MUC20, MUC21, MUC3A, MUC3B, MUC4, MUC5AC, MUC5B, MUC6, MUC7, MUCL1.